A biochemical reaction

[Equation]
all-trans-Pentaprenyl diphosphate + H2O <=> Ophiobolin F + Diphosphate

[Compounds]
  H2O (C00001, H2O)
  Diphosphate (C00013, H4P2O7)
  all-trans-Pentaprenyl diphosphate (C04217, C25H44O7P2)
  Ophiobolin F (C16818, C25H42O)

[Substrate-product pairs]
  all-trans-Pentaprenyl diphosphate / Ophiobolin F (RC03271)

The reaction described above: all-trans-pentaprenyl-diphosphate diphosphate-lyase (cyclizing, ophiobolin-F-forming)
KEGG reaction R10762

[Enzymes]
  ophiobolin F synthase (EC 4.2.3.145)

[Orthologs]
  ophiobolin F synthase (ACOS, K18685)

[Cross-references]
  RHEA: 41555
